EC 2.4.1.73: lipopolysaccharide glucosyltransferase II (BRENDA)
Reaction: UDP-glucose + lipopolysaccharide = UDP + alpha-D-glucosyl-lipopolysaccharide
Class: Transferases > Glycosyltransferases > Hexosyltransferases
Synonyms: glucosyltransferase, uridine diphosphoglucose-galactosylpolysaccharide, uridine diphosphoglucose-galactosylpolysaccharide glucosyltransferase
MetaCyc pathways: lipid A-core biosynthesis (E. coli K-12)

Protein:
- J5; Escherichia coli, Escherichia coli J5 [Edstrom 1967]

Natural substrates and products:
- UDP-glucose + lipopolysaccharide -> UDP + alpha-D-glucosyl-lipopolysaccharide (transfers glucosyl residues to the D-galactosyl-D-glucosyl side-chains in the partially completed core of the lipopolysaccharide); Escherichia coli, Escherichia coli J5 [Edstrom 1967]

Substrates and products:
- UDP-glucose + lipopolysaccharide -> UDP + alpha-D-glucosyl-lipopolysaccharide; Escherichia coli, Escherichia coli J5 [Edstrom 1967]

KM:
- 0.009 mM for UDP-D-glucose; Escherichia coli [Edstrom 1967]

pH optimum:
- 7.5-9; Escherichia coli [Edstrom 1967]

Temperature optimum:
- 37 °C (assay at); Escherichia coli [Edstrom 1967]

Purification:
- partial; Escherichia coli [Edstrom 1967]

References:
[Edstrom 1967] Edstrom, R.D.; Heath, E.C. The biosynthesis of cell wall lipopolysaccharide in Escherichia coli. VI. Enzymatic transfer of galactose, glucose, N-acetylglucosamine, and colitose into the polymer (1967), J. Biol. Chem., 242, 3581-3588.